Reaction: adenosine 3',5'-bisphosphate + glucobrassicin = 3'-phosphoadenylyl sulfate + (Z)-indolylmethyl desulfoglucosinolate
Mass and charge balanced.
Compounds:
- adenosine 3',5'-bisphosphate (MNXM1103458; chebi:58343), C10H11N5O10P2, charge -4, SMILES NC1=NC=NC2=C1N=CN2[C@@H]1O[C@H](COP(=O)([O-])[O-])[C@@H](OP(=O)([O-])[O-])[C@H]1O
- glucobrassicin (MNXM1370104; chebi:29028), C16H20N2O9S2, charge 0, SMILES O=S(=O)(O)ON=C(CC1=CNC2=CC=CC=C12)S[C@@H]1O[C@H](CO)[C@@H](O)[C@H](O)[C@H]1O
- 3'-phosphoadenylyl sulfate (MNXM1104555; chebi:58339), C10H11N5O13P2S, charge -4, SMILES NC1=NC=NC2=C1N=CN2[C@@H]1O[C@H](COP(=O)([O-])OS(=O)(=O)[O-])[C@@H](OP(=O)([O-])[O-])[C@H]1O
- (Z)-indolylmethyl desulfoglucosinolate (MNXM737560; chebi:136527), C16H20N2O6S, charge 0, SMILES OC[C@H]1O[C@@H](S/C(CC2=CNC3=CC=CC=C23)=N\O)[C@H](O)[C@@H](O)[C@@H]1O

The same reaction in each source database:
- KEGG: Indolylmethyl-desulfoglucosinolate + 3'-Phosphoadenylyl sulfate <=> Glucobrassicin + Adenosine 3',5'-bisphosphate

Names: 3'-phosphoadenylyl-sulfate:indolylmethyl-desulfoglucosinolate sulfotransferase; aromatic desulfoglucosinolate sulfotransferase
EC numbers: 2.8.2.24 (aromatic desulfoglucosinolate sulfotransferase)
Source identifiers: KEGG R08167
MetaNetX MNXR150170
